Category: Mitochondria;Nucleoli
Organism: Homo sapiens
Source: HPA subcellular, main location

Members (14):
CEACAM19, COQ5, HINT3, IDH3G, KCTD6, MYL3, NACC2, NGDN, PFKL, RIMS3, RNF115, RPL7L1, SS18L2, ZNF596